Possible Homo sapiens genes, matched automatically to the figure's text: MTA1, AKT1, SRC, GSK3B, SAMD9L, POLL, POLI, PELP1

Caption: Hypothetical model illustrates the E2-ERα signaling pathway involving both genomic and extranuclear signaling pathways. Extranuclear signaling of E2/ERα: Several signaling proteins like PI3K, Src, HPIP, MTA1s, etc., interact with ERα in the cytoplasm to activate E2 extranuclear signaling. Rapid E2 signaling promotes interaction of ERα with caveolin-1 in the caveoli and activates the PI3K/AKT pathway. Sequestration of ERα by HPIP in the cytoplasm through a microtubule scaffolding mechanism facilitates PI3K/Src recruitment, and activation of AKT/MAPK pathways occurs in response to rapid E2 signaling. MTA1s also activate E2 rapid signaling through cytoplasmic sequestration of the receptor. In response to rapid E2/ERα signaling, PELP1 could activate AKT and MAPK pathways by interaction with PI3K and Src kinase, respectively. Activation of downstream signaling kinases such as AKT, MAPK, PAK1, etc., by growth factor signaling led to phosphorylation of ERα, which could further impact its nuclear activity. Phosphorylation of ERα by GSK3 also enhances ERα transcriptional activity. Methylation of ERα at arginine 260 by PRMT1 involves activation of FAK signaling in response to E2 rapid signaling. Genomic signaling of E2/ERα: Ligand binding to ERα ensures heat shock protein (HSP) dissociation and the receptor's nuclear entry. Upon nuclear translocation, ligand-bound receptor binds to its target genes to activate the transcription. If the HDAC complex is recruited to ERα chromatin, ERα-dependent transcription is repressed, whereas HAT complex recruitment activates ERα-dependent transcription. This model also illustrates that ERα can regulate the gene expression by extensive chromatin looping to bring genes together for coordinated transcriptional regulation. PM, Plasma membrane; NM, nuclear membrane; P, phosphorylation; M, methylation; GF, growth factor; MT, microtubules; CoA, coactivator; CoR, corepressor; ER, estrogen receptor α; HDAC, histone deacetyl transferase; RNA Pol II, RNA polymerase II; TFB, transcription factor binding proteins; FAK, focal adhesion kinase.
Paper: Derailed Estrogen Signaling and Breast Cancer: An Authentic Couple. Bramanandam Manavathi, et al. Endocr Rev. 2013 Feb;34(1):1-32. PMC3565105, F1
Pathway figure: Hypothetical model illustrates the E2-ERA signaling pathway involving both genomic and extranuclear signaling pathways
